Reaction: 2-Methylpentanal + H(+) + NADPH = 2-Methylpentanol + NADP(+)
Mass and charge balanced.

The same reaction in each source database:
- SABIO-RK: H+ + NADPH + 2-Methylpentanal = NADP+ + 2-Methylpentanol

Names: aldose reductase
EC numbers: 1.1.1.21 (aldose reductase)
Source identifiers: SABIO-RK 10822
MetaNetX MNXR130074
